3,7-dimethylocta-2,6-dienoate (cpd38319) in ModelSEED biochemistry

formula C10H15O2, charge -1; SMILES CC(C)=CCCC(C)=CC(=O)[O-]; InChIKey ZHYZQXUYZJNEHD-UHFFFAOYSA-M

ChEBI 142930

Formed in:
- H2O + O2 + citral => H2O2 + H+ + 3,7-dimethylocta-2,6-dienoate (rxn54585)
- H2O + NADP + citral => NADPH + 2 H+ + 3,7-dimethylocta-2,6-dienoate (rxn54920)